Causal activity model. Organism: Drosophila melanogaster.

1. tRNA (adenine(9)-N1)-methyltransferase activity, enabled by rswl [sequence similarity: GO_REF:0000024]
   occurs in: mitochondrial matrix [FB:FBrf0249348, PMID 34199774]
   part of: mitochondrial tRNA methylation [PMID 27131785]
   is constitutively upstream of step 5 (protein aminoacyl-tRNA ligase activity)

2. tRNA (guanosine(9)-N1)-methyltransferase activity, enabled by rswl [sequence similarity: GO_REF:0000024]
   occurs in: mitochondrial matrix [PMID 27131785]
   part of: mitochondrial tRNA methylation [PMID 27131785]
   is constitutively upstream of step 5 (protein aminoacyl-tRNA ligase activity)

3. mitochondrial tRNA pseudouridine(27/28) synthase activity, enabled by Pus1 [sequence similarity: GO_REF:0000024]
   occurs in: mitochondrion [GO_REF:0000024]
   part of: mitochondrial tRNA pseudouridine synthesis [GO_REF:0000024]
   is constitutively upstream of step 5 (protein aminoacyl-tRNA ligase activity)

4. tRNA pseudouridine(55) synthase activity, enabled by CG7849 [sequence similarity: GO_REF:0000024]
   occurs in: mitochondrial matrix [GO_REF:0000024]
   part of: mitochondrial tRNA pseudouridine synthesis [GO_REF:0000024]
   is constitutively upstream of step 5 (protein aminoacyl-tRNA ligase activity)

5. aminoacyl-tRNA ligase activity, enabled by protein
   occurs in: mitochondrial matrix
   part of: tRNA aminoacylation for mitochondrial protein translation
   is constitutively upstream of step 6 (mEFTu1 translation elongation factor activity)

6. translation elongation factor activity, enabled by mEFTu1 [biological aspect of ancestor: GO_REF:0000033]
   occurs in: mitochondrion [GO_REF:0000033]
   part of: mitochondrial translational elongation [GO_REF:0000033]

Gene products: CG7849, Pus1, mEFTu1, rswl

Model: mitochondrial tRNA modification by methylation A9/G9 and pseudouridination U27/28 and U55 - generic tRNA target model (Dmel)